Curated chemical-gene interactions, Comparative Toxicogenomics Database
Organism: Mus musculus

The compound results in increased activity of protein:
- Nqo1 (PMID 17876041)

Compound: 4'-bromoflavone (MeSH C117304)
